1-Dodecanol (cpd01534) in ModelSEED biochemistry

formula C12H26O, charge 0, mass 186.0; SMILES CCCCCCCCCCCCO; InChIKey LQZZUXJYWNFBMV-UHFFFAOYSA-N

Synonyms: 1-Hydroxydodecane; Dodecyl alcohol; Dodecylalcohol; Lauroyl alcohol; Lauryl alcohol; Undecyl carbinol; dodecan-1-ol; dodecyl alcohol

KEGG C02277; MetaCyc CPD-7867; ChEBI 28878

Formed in:
- H2O + dodecyl sulfate => Sulfate + H+ + 1-Dodecanol (rxn47023)
Consumed in:
- O2 + 1-Dodecanol => H2O2 + Dodecanal (rxn19100)
- Icosanoyl-CoA + 1-Dodecanol <=> CoA + arachidoyl dodecanoate (rxn25516, EC 2.3.1.75)
- NADP + 1-Dodecanol <=> NADPH + H+ + Dodecanal (rxn36099, EC 1.1.1.71)
- NAD + 1-Dodecanol <=> NADH + H+ + Dodecanal (rxn36100, EC 1.1.1.71)
- Palmitoylglycerone phosphate + 1-Dodecanol <=> H+ + Palmitate + 1-O-dodecylglycerone 3-phosphate (rxn51226)